Ortholog: lamina-associated polypeptide 2
KEGG ortholog K24031
Symbol: TMPO

## Functional classification
* KEGG Orthology (KO) > Brite Hierarchies > Protein families: signaling and cellular processes > Cytoskeleton proteins
* Cytoskeleton proteins > Eukaryotic cytoskeleton proteins > Intermediate filaments > Intermediate filament-binding proteins

## Genes in model organisms
* Homo sapiens (human): TMPO
* Mus musculus (house mouse): Tmpo
* Rattus norvegicus (rat): Tmpo
* Danio rerio (zebrafish): tmpoa, lemd1, tmpob

## References
* Harris CA et al. Three distinct human thymopoietins are derived from alternatively spliced mRNAs. Proc Natl Acad Sci U S A 91:6283-7 (1994) PMID:7517549
